1,4-dihydroxy-2-naphthoate biosynthesis in Rhodococcus opacus (strain B4)

Class: Quinol/quinone metabolism

Sub-pathway: 1,4-dihydroxy-2-naphthoate from chorismate
Step 2 of 7: 2-succinyl-5-enolpyruvyl-6-hydroxy-3-cyclohexene-1-carboxylate synthase, gene menD (ROP_16710), UniProt C1AYZ0, EC 2.2.1.9
  isochorismate + 2-oxoglutarate + H(+) = 5-enolpyruvoyl-6-hydroxy-2-succinyl-cyclohex-3-ene-1-carboxylate + CO2 [RHEA:25593]
  Cofactors: Mg(2+), Mn(2+), thiamine diphosphate
  Evidence for the pathway: by sequence model
